Text mining of the figure suggests these Homo sapiens genes: SELENON, CA2, DDIT3

Caption: Maladaptive ER stress response in SELENON KO. The ER stress response is an ancient multi-dimensional signaling pathway initiated by ER stress and activated during muscle activity. Usually the ER stress response helps relieve cells from this stress so it serves as an important pro-survival pathway. However, high levels of ER stress persist if a “maladaptive ER stress response” fails to re-establish ER homeostasis and consequently cells are committed to dysfunction. Here we show that SELENON is part of an ER stress-dependent antioxidant response which, if it is missing, makes the CHOP/ERO1 branch of the ER stress response maladaptive quite likely by oxidizing and inhibiting SERCA2 in the highly active muscles.
Paper: A maladaptive ER stress response triggers dysfunction in highly active muscles of mice with SELENON loss. Diego Pozzer, et al. Redox Biol. 2019 Jan;20:354-366. PMC6223234, F8
Pathway figure: Maladaptive ER stress response in SELENON KO
